Pathway figure: (Left) Model for sulfur assimilation
Paper: Efficient Sulfide Assimilation in Methanosarcina acetivorans Is Mediated by the MA1715 Protein. Benjamin Julius Rauch, et al. J Bacteriol. 2016 Jul 15;198(14):1974-1983. PMC4936107, F1
Automatic matches of the figure's words to Homo sapiens gene names (unchecked): HLA-DRB1, FES, MT-TA, CBS, CBL

Caption: (Left) Model for sulfur assimilation. In M. acetivorans, the biosynthesis of cysteine and homocysteine is facilitated by a combination of methanogen-type (pink), universal (black), and conventional-type (blue) enzymes. Although the conventional-type enzymes found in most aerobes are often absent from other methanogens, those depicted here were presumably acquired by lateral gene transfer and are present in M. acetivorans. Sulfane (circled S) is relayed as persulfide (dashed arrows) between proteins to support the biosynthesis of cofactors and tRNA modifications. Catalysis by SepCysS and COG1900a may also proceed by a persulfide-dependent mechanism. COG2122 may be required for the biosynthesis of a yet-unidentified sulfur-containing metabolic intermediate (intX) of Cys-tRNA and homocysteine biosynthesis (see the text). MS, methionine synthase. (Right) Schematic depiction of transsulfuration pathways for interconversion of Cys and Hcy through the cystathionine (Cysth) intermediate. CBS, cystathionine β-synthase; CBL, cystathionine β-lyase; CGL, cystathionine γ-lyase; CGS, cystathionine γ-synthase. × indicates that the Cys-to-Hcy pathway is not present in M. acetivorans. The Hcy-to-Cys pathway may be present. See the text for details.
